Relations of Homo sapiens DEGS1 in HumanCyc, through Pathway Commons
Pathway Commons derived these pairs by rule from the database's reactions. Any PMIDs belong to those reactions, and may not test the pair.

DEGS1 catalyses a step that precedes the step catalysed by ACER1; ACER2; ASAH1; ASAH2; UGCG [PMID 8643456]; UGT8 [PMID 9125199].